Relations of Homo sapiens ENTPD2 in KEGG, through Pathway Commons
These relations were computed from reaction records, so a cited paper may support only one of the underlying steps.

ENTPD2 catalyses a step that follows the step catalysed by CA1; CD38; NADK; NNT.
ENTPD2 catalyses a step that precedes the step catalysed by ADPGK; AK3; G6PC1; G6PC2; GCK; HK1; HK2; HK3; HKDC1; NADK; NNT; PYGM; UPP2.